Retinoblastoma cell lines
Organism: Homo sapiens
Source: UniProt tissue, tissue

Members (3):
1. CNTN1, FABP12, PRDM2